Aspa (MGI:MGI:87914)
Organism: Mus musculus
Type: Gene Ontology causal activity model

Annotated activities:
- Aspa has aminoacylase activity [PMID 10837925]
- Aspa acts causally upstream of or within acetate metabolic process [PMID 10837925]